S-bimane-L-cysteinylglycine (cpd33546) in ModelSEED biochemistry

formula C15H20N4O5S, charge 0, mass 368.407; SMILES Cc1c(C)n2c(CSC[C@H]([NH3+])C(=O)NCC(=O)[O-])c(C)c(=O)n2c1=O; InChIKey NVOVNYVIASUGKA-JTQLQIEISA-N

Synonyms: [Cys-Gly]-S-bimane

MetaCyc CPD-21166

Formed in:
- H2O + (glutathion-S-yl)-bimane <=> L-Glutamate + S-bimane-L-cysteinylglycine (rxn46659)
Consumed in:
- H2O + S-bimane-L-cysteinylglycine <=> Glycine + [Cys]-S-bimane (rxn41606)